Pathway: Insulin Signaling (part 1 of 2)
Organism: Homo sapiens
SIGNOR pathway: SIGNOR-INSRView

Causal relations, from stimulus to outcome:
1. MTOR (Serine/threonine-protein kinase mTOR) is a component of mTORC1 (complex).
  Evidence (PMID 25628925; Homo sapiens): Depending on their binding partners and sensitivities to rapamycin, mtor resides in at least two distinct complexes, termed mtor complex 1 (mtorc1, containing raptor, fkbp12, pras40 and mlst8) and mtor complex 2 (mtorc2, containing rictor, sin1, protor and mlst8)
2. ERK1/2 (protein family: MAPK3, MAPK1) up-regulates the activity of JUN by phosphorylation.
  Evidence (PMID 23616010; Homo sapiens, SW-620 cell): The results revealed that PAR2-AP and FVIIa could upregulate c-Jun expression and c-Jun phosphorylation in SW620 cells in a time-dependent manner. The effect of FVIIa was significantly blocked by anti-TF and anti-PAR2 antibodies. Protein kinase C_ (PKC_) inhibitor safingol and extracellular signal-regulated kinase 1 and 2 (ERK1/2) inhibitor U0126 abrogated the activation of c-Jun
  Evidence (PMID 12509763; Homo sapiens, lung cancer cell line): Substrates for ERK1/2 include nuclear proteins such as C-JUN, this leads to activation of the AP-1 transcription factor, which is made up of FOS-JUN heterodimers.
3. ERK1/2 (protein family) down-regulates the activity of SOS1 by phosphorylation at Ser1197 (KAYSPRYsISDRTSI), Ser1132 (TLPHGPRsASVSSIS), Ser1167 (ESAPAESsPSKIMSK).
  Evidence (PMID 20724475; Homo sapiens, lung, breast): ERK activation was sufficient for the SOS1 phosphorylation and resulting inhibition of EGF-induced Ras activation. This result also showed that SOS1 could be phosphorylated by ERK in the absence of association with EGFR at the plasma membrane, which is a phosphotyrosine-dependent process.
  Evidence (PMID 8816480; Chlorocebus aethiops, COS cell): In this report, we describe the identification of five map kinase sites (s-1137, s-1167, s-1178, s-1193, and s-1197) on hsos1Replacing the MAP kinase phosphorylation sites with alanine residues results in an increase in the binding affinity of Grb2 to hSos1
4. ERK1/2 (protein family) down-regulates the activity of GSK3B by phosphorylation at Ser9 (SGRPRTTsFAESCKP).
  Evidence (PMID 28646232; Mus musculus, MEF cell): We demonstrate that insulin-mediated activation of ERK1/2 results in phosphorylation of GSK3β at S9 independently of Akt/mTORC1 activity in Tsc2 null mouse embryonic fibroblasts. In addition, we show that inhibition of ERK1/2 rescues GSK3β activity and restores protein synthesis in Tsc2 −/− MEFs to normal levels
5. ERK1/2 (protein family) destabilizes FOXO3 by phosphorylation.
  Evidence (PMID 19282669; Homo sapiens; inferred from 70% family members): Phosphorylation of foxo3a by erk1/2 at residues ser 294, ser 344 and ser 425 increases foxo3amdm2 interaction and enhances foxo3a degradation via an mdm2-dependent ubiquitin-proteasome pathway
6. ERK1/2 (protein family) acts, with unknown effect, on mTORC1 (complex) by phosphorylation.
  Evidence (PMID 21071439; Homo sapiens; inferred from 70% family members): We found three proline-directed residues within raptor, ser(8), ser(696), and ser(863), which are directly phosphorylated by erk1/2. Expression of phosphorylation-deficient alleles of raptor revealed that phosphorylation of these sites by erk1/2 normally promotes mtorc1 activity and signaling to downstream substrates, such as 4e-bp1.
7. ERK1/2 (protein family) up-regulates the activity of RPS6KB1 by phosphorylation.
  Evidence (PMID 14967450; Homo sapiens, carcinoma cell; inferred from 70% family members): Erk phosphorylates multiple cytoplasmatic and cytoskeletal proteins, including mapk-activated protein kinases and the ribosomal p70-s6 kinase
8. ERK1/2 (protein family) down-regulates the activity of MEK1/2 (protein family) by phosphorylation.
  Evidence (PMID 10567369; Homo sapiens, HEK-293 cell): An ERK2-binding site at the N terminus of MEK1 was reported to mediate their stable association. We examined the importance of this binding site in the feedback phosphorylation of mek1 on thr(292) and thr(386) by erk2
  Evidence (PMID 14993270; Chlorocebus aethiops, COS cell): We propose that activation of erk during adhesion creates a feedback system in which erk phosphorylates mek1 on t292, and this in turn blocks additional s298 phosphorylation in response to integrin signaling.
9. ERK1/2 (protein family) down-regulates RAF1 by phosphorylation at Ser301 (SSSPNNLsPTGWSQP).
  Evidence (PMID 9922370; Homo sapiens): Mapkerk1/2 is also able to phopshorylate the egf receptor, the ras exchange factor sos, mkkkraf1, and mkkmek1. The phosphorylation of each of these proteins by mapkerk1/2 is believed to reduce their catalytic activity
  Evidence (PMID 16407412; Homo sapiens): Using mass spectrometry, we identified raf-1 phosphorylation on three sp motif sites: s289/s296/s301. These sites were phosphorylated by extracellular signal-regulated kinase (erk)-1 in vitro, and their phosphorylation in vivo was dependent on endogenous erk activity. Functionally, erk-1 expression sustains raf-1 activation in a manner dependent on raf-1 phosphorylation on the identified sites, and s289/296/301a substitution markedly decreases the in vivo activity of raf-1 s259a.
10. ERK1/2 (protein family) down-regulates SOS1 by phosphorylation at Ser1193 (QPTSKAYsPRYSISD), Ser1178 (IMSKHLDsPPAIPPR).
  Evidence (PMID 20724475; Homo sapiens): ERK activation was sufficient for the SOS1 phosphorylation and resulting inhibition of EGF-induced Ras activation. This result also showed that SOS1 could be phosphorylated by ERK in the absence of association with EGFR at the plasma membrane, which is a phosphotyrosine-dependent process.
11. ERK1/2 (protein family) down-regulates the activity of IRS1 by phosphorylation.
  Evidence (PMID 12510059; Homo sapiens; inferred from 70% family members): Insulin also activates jnk, erk, pkc and mtor, which induce the phosphorylation of irs1 on serine residues 307, 612 and 632 and inhibit its functions. Our results indicate that the insulin-stimulated degradation of irs-1 via the phosphatidylinositol 3-kinase pathway is in part dependent upon the ser(312) phosphorylation of irs-1.
12. ERK1/2 (protein family) down-regulates the activity of RAF1 by phosphorylation at Ser296 (SPSALSSsPNNLSPT), Ser289 (RSHSESAsPSALSSS).
  Evidence (PMID 15664191; Mus musculus): Here, we identify six residues of Raf-1 (S29, S43, S289, S296, S301, and S642) that become hyperphosphorylated in a manner coincident with Raf-1 inactivation.   Five of the identified sites are proline-directed targets of activated ERK, and phosphorylation of all six sites requires MEK signaling, indicating a negative feedback mechanism. Hyperphosphorylation of these six sites inhibits the Ras/Raf-1 interaction and desensitizes Raf-1 to additional stimuli. FLAG-Raf-1 phosphorylated by activated ERK2
13. ERK1/2 (protein family) up-regulates SREBF1 by phosphorylation at Ser117 (YPSMPAFsPGPGIKE).
  Evidence (PMID 10915800; Homo sapiens): Map kinases erk1/2 phosphorylate sterol regulatory element-binding protein (srebp)-1a at serine 117 in vitro. mutation of serine 117 to alanine abolished erk2-mediated phosphorylation in vitro and the map kinase-related transcriptional activation of srebp-1a by insulin and platelet-derived growth factor in vivo.
14. FOXO3 (Forkhead box protein O3) up-regulates the quantity of FOXO3 by transcriptional regulation.
  Evidence (PMID 22848740): We show that FOXO3 binds and activates its own promoter via a positive autoregulatory feedback loop
15. RAF1 (RAF proto-oncogene serine/threonine-protein kinase) up-regulates the activity of MEK1/2 (protein family) by phosphorylation.
  Evidence (PMID 11018021; Homo sapiens, ovary): The best characterized Raf substrates are MEK1 and MEK2. The activation of MEK1/2 by Raf is required to mediate many of the cellular responses to Raf activation, suggesting that MEK1/2 are the dominant Raf effector proteins.
16. RAF1 up-regulates MEK1/2 (protein family) by phosphorylation.
  Evidence (PMID 11018021; Homo sapiens; Catalyzes the concomitant phosphorylation of a threonine and a tyrosine residue in a Thr-Glu-Tyr sequence located in MAP kinases.): The best characterized Raf substrates are MEK1 and MEK2. The activation of MEK1/2 by Raf is required to mediate many of the cellular responses to Raf activation, suggesting that MEK1/2 are the dominant Raf effector proteins.
17. RAF1 acts, with unknown effect, on RAF1 by phosphorylation at Thr268 (PNVHMVStTLPVDSR).
  Evidence (PMID 8349614; in vitro): Furthermore, we find that Thr268 is the predominant Raf-1 residue phosphorylated in in vitro autokinase assays.
18. RAF1 up-regulates the activity of RAF1 by phosphorylation at Ser621 (PKINRSAsEPSLHRA).
  Evidence (PMID 19595761; Chlorocebus aethiops): We show that phosphorylation of s621 turns over rapidly and is enriched in the activated pool of endogenous raf-1. The phosphorylation on this site can be mediated by raf-1 itself but also by other kinase(s)
19. RPS6KB1 (Ribosomal protein S6 kinase beta-1) down-regulates the activity of IRS1 by phosphorylation at Ser270 (EFRPRSKsQSSSNCS), Ser639 (YMPMSPKsVSAPQQI), Ser307 (TRRSRTEsITATSPA), Ser1101 (GCRRRHSsETFSSTP), Ser527 (RFRKRTHsAGTSPTI), Ser636 (SGDYMPMsPKSVSAP).
  Evidence (PMID 9312143; Homo sapiens, ovary, myotube, brain): Turnover of the active fraction of irs1 involves raptor-mtor- and s6k1-dependent serine phosphorylation in cell culture models of tuberous sclerosiss6k1 phosphorylates irs1 in vitro on multiple residues showing strong preference for rxrxxs/t over s/t,p sites.
  Evidence (PMID 15306821; Mus musculus): Nevertheless, s6k1-deficient mice remain sensitive to insulin owing to the apparent loss of a negative feedback loop from s6k1 to insulin receptor substrate 1 (irs1), which blunts s307 and s636/s639 phosphorylation; thus under conditions of nutrient satiation s6k1 negatively regulatesinsulin.
  Evidence (PMID 15306821; Mus musculus): Nevertheless, s6k1-deficient mice remain sensitive to insulin owing to the apparent loss of a negative feedback loop from s6k1 to insulin receptor substrate 1 (irs1), which blunts s307 and s636/s639 phosphorylation; thus under conditions of nutrient satiation s6k1 negatively regulates insulin.
  Evidence (PMID 16914728; Homo sapiens, HEK-293 cell): Turnover of the active fraction of irs1 involves raptor-mtor- and s6k1-dependent serine phosphorylation in cell culture models of tuberous sclerosiss6k1 phosphorylates irs1 in vitro on multiple residues showing strong preference for rxrxxs/t over s/t,p sites.
20. RPS6KB1 destabilizes IRS1 by phosphorylation at Ser527 (RFRKRTHsAGTSPTI), Ser639 (YMPMSPKsVSAPQQI).
  Evidence (PMID 18498745; Mus musculus, MEF cell): In this report, we identified insulin receptor substrate 1 (IRS-1), a critical mediator of the insulin/insulin-like growth factor 1 signaling, as a proteolytic target of the CUL7 E3 ligase in a manner that depends on mammalian target of rapamycin and the p70 S6 kinase activities.Elimination of phosphorylation at S307/S312/S527/S636/S639 renders V5-IRS-1 partially resistant to degradation by Fbw8
21. RPS6KB1 up-regulates SREBF1 (indirect).
  Evidence (PMID 20670887; Mus musculus, MEF cell): We find that srebp1 and 2 promote proliferation downstream of mtorc1, and the activation of these transcription factors is mediated by s6k1.
22. RPS6KB1 up-regulates the activity of SREBF1 by phosphorylation.
  Evidence (PMID 33240877; Homo sapiens): Besides promoting protein synthesis, S6K1 also phosphorylates and activates sterol regulatory element binding protein 1 and 2 (SREBP and SREBP2), which promotes de novo lipid synthesis that is critical for cell growth and proliferation. Besides promoting protein synthesis, S6K1 also phosphorylates and activates sterol regulatory element-binding protein 1 and 2 (SREBP and SREBP2), which promotes de novo lipid synthesis that is critical for cell growth and proliferation ( xref ).
23. RPS6KB1 down-regulates the activity of MTOR by phosphorylation at Thr2446 (NKRSRTRtDSYSAGQ).
  Evidence (PMID 15905173; Homo sapiens): Importantly, phosphorylation of mTOR by S6K1 occurs at threonine 2446/serine 2448. This region has been shown previously to be part of a regulatory repressor domain. These sites are also constitutively phosphorylated in the breast cancer cell line MCF7 carrying an amplification of the S6K1 geneit has been proposed that other inputs, in addition to phosphorylation of Thr-2446/Ser-2448 by S6K1, are part of the mechanism involved in inhibiting this repressor domain
24. RPS6KB1 down-regulates the activity of PDPK1 by phosphorylation at Ser549 (VWRQRYQsHPDAAVQ).
  Evidence (PMID 35318320; Homo sapiens): Here we report that ribosomal protein S6 kinase beta 1 (S6K1), a member of AGC kinases and downstream target of mechanistic target of rapamycin complex 1 (mTORC1), directly phosphorylates PDK1 at its pleckstrin homology (PH) domain, and impairs PDK1 interaction with and activation of AKT.
25. IRS1 (Insulin receptor substrate 1) up-regulates the activity of PIK3CB by binding.
  Evidence (PMID 14623899; Mus musculus, muscle): As shown previously, IRS-1 was required for insulin-stimulated phosphorylation of Akt in 32D cells, which is consistent with the binding and activation of PI3K by IRS-1 during insulin stimulation
  Evidence (PMID 11416002; Mus musculus, NIH-3T3 cell): To examine contributions of specific YXXM motifs in human insulin receptor substrate-1 (IRS-1) to mediating the metabolic actions of insulin, we studied IRS-1 mutants containing various substitutions of Phe for Tyr. In transfected NIH-3T3(IR) cells, insulin stimulation caused a 5-fold increase in phosphatidylinositol 3-kinase (PI3K) activity coimmunoprecipitated with wild-type IRS-1
26. IRS1 up-regulates the activity of GRB2 by binding.
  Evidence (PMID 11259577; Homo sapiens, brown adipose tissue): Association ofinsulinreceptor substrate 1 (irs-1) y895 with grb-2 mediates theinsulinsignaling involved in irs-1-deficient brown adipocyte mitogenesis.
27. SREBF1 (Sterol regulatory element-binding protein 1) up-regulates Lipogenesis (phenotype) (indirect).
  Evidence (PMID 15589694; Mus musculus): In vivo studies using transgenic and knockout mice suggest that SREBP-1c is involved in FA synthesis and insulin induced glucose metabolism (particularly in lipogenesis),
28. GSK3B (Glycogen synthase kinase-3 beta) destabilizes SREBF1 by phosphorylation at Ser434 (PPPSDAGsPFQSSPL), Thr426 (TEVEDTLtPPPSDAG), Ser430 (DTLTPPPsDAGSPFQ).
  Evidence (PMID 19126544; Homo sapiens, HEK-293 cell): Importantly, we demonstrate that the mature form of endogenous SREBP1 is phosphorylated on Ser-434. Glycogen synthase kinase-3 phosphorylates Ser-434, and the phosphorylation of this residue is attenuated in response to insulin signaling. Interestingly, phosphorylation of Ser-434 promotes the glycogen synthase kinase-3-dependent phosphorylation of Thr-426 and Ser-430 and destabilizes SREBP1.
  Evidence (PMID 16825193; Homo sapiens, HeLa cell): The transcription factor SREBP1 is degraded by the ubiquitin-proteasome system following phosphorylation of Thr426 and Ser430 in its phosphodegron. We now demonstrate that the glycogen synthase kinase (GSK)-3beta-dependent phosphorylation of these residues in SREBP1 is enhanced in response to specific DNA binding
29. GSK3B down-regulates the activity of JUN by phosphorylation at Ser249 (LSPIDMEsQERIKAE), Thr239 (VPEMPGEtPPLSPID), Ser243 (PGETPPLsPIDMESQ).
  Evidence (PMID 1846781; in vitro): Phosphorylation of recombinant human c-jun proteins in vitro by gsk-3 decreases their dna-binding activity.
  Evidence (PMID 16023596; Homo sapiens, HEK-293 cell): The c-jun and c-myc oncogenic transcription factors are highly unstable proteins due to polyubiquitination. Similar to c-myc, we report here that phosphorylation of c-jun by gsk3 creates a high-affinity binding site for the e3 ligase fbw7, which targets c-jun for polyubiquitination and proteasomal degradation similar to c-myc, we report here that phosphorylation of c-jun by gsk3 creates a high-affinity binding site for the e3 ligase fbw7, which targets c-jun for polyubiquitination and proteasomal degradation.Phosphorylation of Thr-239 and Ser-243 is required for Fbw7-mediated c-Jun disappearance
30. GSK3B destabilizes IRS1 by phosphorylation.
  Evidence (PMID 20466847; Homo sapiens): HG activates GSK3beta, which phosphorylates IRS1 at serine 332, leading to the ubiquitination and proteasome mediated degradation of IRS1.
31. GSK3B up-regulates the activity of GSK3B by phosphorylation at Tyr216 (RGEPNVSyICSRYYR).
  Evidence (PMID 14570592; Homo sapiens, HEK-293 cell): However, in the present study, we clearly demonstrate that GSK3_ is capable of catalysing the autophosphorylation of Tyr216 in vitro.
  Evidence (PMID 20331603; Homo sapiens): Phosphorylation of the residue Tyrosine in 216 position results in the constitutive activity of GSK-3beta and believed to be important target for signal transduction.
32. GSK3B down-regulates the activity of GYS1 by phosphorylation at Ser645 (RPASVPPsPSLSRHS), Ser649 (VPPSPSLsRHSSPHQ), Ser641 (YRYPRPAsVPPSPSL), Ser653 (PSLSRHSsPHQSEDE).
  Evidence (PMID 11427888): Glycogen synthase has multiple serines (residues 640, 644, 648 and 652) separated by three residues, and those Ser residues are phosphorylated sequentially by GSK3 from the C-terminal end after Ser 656 has been phosphorylated by casein kinase II.
  Evidence (PMID 6772446; in vitro): Glycogen synthase kinase-3 phosphorylates three serine residues on glycogen synthase (sites 3a, 3b and 3c) which are all located in the same nine-amino-acid segment of the polypeptide chain. The sequence in this region is: Arg-Tyr-Pro-Arg-Pro-Ala-Ser(P)-Val-Pro-Pro-Ser(P)-Pro-Ser-Leu-Ser(P)-Arg-.
  Evidence (PMID 14593110; Homo sapiens, muscle, skeletal muscle): Glycogen synthase kinase-3 (gsk-3) phosphorylates four serine residues in the cooh terminus of glycogen synthase. Phosphorylation of one of these residues, ser640 (site 3a), causes strong inactivation of glycogen synthase
33. GSK3B down-regulates the quantity of PDX1 by phosphorylation at Ser268 (LPPGLSAsPQPSSVA), Ser272 (LSASPQPsSVAPRRP), Ser61 (LGALEQGsPPDISPY), Ser66 (QGSPPDIsPYEVPPL).
  Evidence (PMID 19833727; Mus musculus, MIN-6 cell): We show that glucose levels modulate PDX1 protein phosphorylation at a novel C-terminal GSK3 consensus that maps to serines 268 and 272. A decrease in glucose levels triggers increased turnover of the PDX1 protein in a GSK3-dependent manner, such that PDX1 phosphomutants are refractory to the destabilizing effect of low glucose
  Evidence (PMID 16407209; Mus musculus, pancreatic beta cell, MIN-6 cell): Here we show that a minor portion of IPF1/PDX1 is phosphorylated on serine 61 and/or serine 66 in pancreatic beta-cells. This phosphorylated form of IPF1/PDX1 preferentially accumulates following proteasome inhibition, an effect that is prevented by inhibition of glycogen synthase kinase 3 (GSK3) activity.
34. GSK3B down-regulates the activity of EIF4EBP1 by phosphorylation at Thr46 (GGTLFSTtPGGTRII), Thr37 (PPGDYSTtPGGTLFS).
  Evidence (PMID 23584478; Homo sapiens): Glycogen synthase kinase-3_ positively regulates protein synthesis and cell proliferation through the regulation of translation initiation factor 4E-binding protein 1We found that GSK-3_ phosphorylates and inactivates 4E-BP1, thereby increasing eIF4E-dependent protein synthesis.
  Evidence (PMID 18701453; Homo sapiens, kidney): We found that gsk-3Beta phosphorylates and inactivates 4e-bp1, thereby increasing eif4e-dependent protein synthesis. upon stimulation, 4e-bp1 is phosphorylated on several threonine and serine residues, including thr-37/46 (36). This results in dissolution of the complex, freeing eif4e to bind with mrna cap to promote translation initiation.
35. GSK3B down-regulates the activity of PTEN by phosphorylation at Thr366 (ASSSTSVtPDVSDNE).
  Evidence (PMID 16107342; Homo sapiens): Gsk3beta Phosphorylates pten at thr-366 in intact cells phosphorylation of pten at thr-366 reduces the activity of pten in cells
36. GSK3B down-regulates the quantity of PTPN1 by phosphorylation.
  Evidence (PMID 21554241; Homo sapiens): GSK-3beta phosphorylates PTP1B at serine residues, and activation of GSK-3beta reduces the mRNA level of PTP1B.
37. GSK3B down-regulates Protein_synthesis (phenotype) (indirect).
  Evidence (PMID 15829723; Homo sapiens, skeletal muscle): GSK-3beta is a serine/threonine kinase that can block translation that is initiated by eukaryotic initiation factor-2B (24) and may thereby reduce protein synthesis.
38. SOS1 (Son of sevenless homolog 1) up-regulates the activity of HRAS as a guanine nucleotide exchange factor.
  Evidence (PMID 23132018; Homo sapiens): The enhancement of H-Ras GTP levels induced by oncogenic K-Ras was abrogated when the expression of endogenous Sos was suppressed, implicating Sos as an essential intermediate in the cross talk between oncogenic K-Ras and WT H-Ras.
39. mTORC1 (complex: MTOR, RPTOR, DEPTOR, AKT1S1, MLST8) up-regulates RPS6KB1 by phosphorylation at Thr412 (NQVFLGFtYVAPSVL).
  Evidence (PMID 10579915; Homo sapiens): Mtorc1 promotes protein synthesis by phosphorylating the eukaryotic initiation factor 4e (eif4e)- binding protein 1 (4e-bp1) and the p70 ribosomal s6 kinase 1 (s6k1). In vitro activation of p70alfa by mtor-catalyzed phosphorylation involving p70alfa thr-412. Mtor-catalyzed p70alfa phosphorylation in vitro is accompanied by a substantial restoration in p70alfa kinase activity toward its physiologic substrate, the 40 s ribosomal protein s6. In response toinsulinand nutrients, mtorc1, consisting of mtor, raptor (regulatory-associated protein of mtor), and mlst8, is activated and phosphorylates eukaryotic initiation factor 4e-binding protein (4ebp) and p70 s6 kinase to promote protein synthesis and cell size.
  Evidence (PMID 10567431; Homo sapiens): Mtorc1 promotes protein synthesis by phosphorylating the eukaryotic initiation factor 4e (eif4e)- binding protein 1 (4e-bp1) and the p70 ribosomal s6 kinase 1 (s6k1). In vitro activation of p70alfa by mtor-catalyzed phosphorylation involving p70alfa thr-412. Mtor-catalyzed p70alfa phosphorylation in vitro is accompanied by a substantial restoration in p70alfa kinase activity toward its physiologic substrate, the 40 s ribosomal protein s6. In response to insulin and nutrients, mtorc1, consisting of mtor, raptor (regulatory-associated protein of mtor), and mlst8, is activated and phosphorylates eukaryotic initiation factor 4e-binding protein (4ebp) and p70 s6 kinase to promote protein synthesis and cell size.
  Evidence (PMID 15809305; Homo sapiens): Mtorc1 promotes protein synthesis by phosphorylating the eukaryotic initiation factor 4e (eif4e)- binding protein 1 (4e-bp1) and the p70 ribosomal s6 kinase 1 (s6k1). In vitro activation of p70alfa by mtor-catalyzed phosphorylation involving p70alfa thr-412. Mtor-catalyzed p70alfa phosphorylation in vitro is accompanied by a substantial restoration in p70alfa kinase activity toward its physiologic substrate, the 40 s ribosomal protein s6. In response to insulin and nutrients, mtorc1, consisting of mtor, raptor (regulatory-associated protein of mtor), and mlst8, is activated and phosphorylates eukaryotic initiation factor 4e-binding protein (4ebp) and p70 s6 kinase to promote protein synthesis and cell size.
  Evidence (PMID 17510057; Homo sapiens): Mtorc1 promotes protein synthesis by phosphorylating the eukaryotic initiation factor 4e (eif4e)- binding protein 1 (4e-bp1) and the p70 ribosomal s6 kinase 1 (s6k1). In vitro activation of p70alfa by mtor-catalyzed phosphorylation involving p70alfa thr-412. Mtor-catalyzed p70alfa phosphorylation in vitro is accompanied by a substantial restoration in p70alfa kinase activity toward its physiologic substrate, the 40 s ribosomal protein s6. in response to insulin and nutrients, mtorc1, consisting of mtor, raptor (regulatory-associated protein of mtor), and mlst8, is activated and phosphorylates eukaryotic initiation factor 4e-binding protein (4ebp) and p70 s6 kinase to promote protein synthesis and cell size.
40. mTORC1 (complex) up-regulates the activity of RPS6KB1 by phosphorylation at Thr390 (DSKFTRQtPVDSPDD).
  Evidence (PMID 35318320; Homo sapiens, HEK-293 cell): Here we report that ribosomal protein S6 kinase beta 1 (S6K1), a member of AGC kinases and downstream target of mechanistic target of rapamycin complex 1 (mTORC1), directly phosphorylates PDK1 at its pleckstrin homology (PH) domain, and impairs PDK1 interaction with and activation of AKT.
  Evidence (PMID 11914378; Homo sapiens): Thr229 phosphorylation requires prior phosphorylation of the Ser/Thr-Pro sites in the autoinhibitory domain and Thr389 in the linker domain,[…] Moreover, in vitro mTOR directly phosphorylates Ser371, and this event modulates Thr389phosphorylation by mTOR, compatible with earlier in vivo findings.
41. mTORC1 (complex) up-regulates the activity of mTORC1 (complex) by phosphorylation.
  Evidence (PMID 18372248; Mus musculus, NIH-3T3 cell): We propose that after mtorc1 kinase activation by upstream regulators, pras40 is phosphorylated directly by mtor, thus contributing to the relief of pras40-mediated substrate competition. We also find that mutation of ser-221 to ala increases the inhibitory activity of pras40 toward mtorc1.
42. mTORC1 (complex) down-regulates the activity of EIF4EBP1 by phosphorylation at Thr36 (LPPGDYStTPGGTLF), Thr70 (RNSPVTKtPPRDLPT), Ser65 (FLMECRNsPVTKTPP), Thr37 (PPGDYSTtPGGTLFS), Thr46 (GGTLFSTtPGGTRII), Thr45 (PGGTLFStTPGGTRI).
  Evidence (PMID 9465032; Homo sapiens): Mtorc1 promotes protein synthesis by phosphorylating the eukaryotic initiation factor 4e (eif4e)- binding protein 1 (4e-bp1) and the p70 ribosomal s6 kinase 1 (s6k1). Raft1 phosphorylation of 4e-bp1 on thr-36 and thr-45 blocks its association with the cap-binding protein, eif-4e,in vitro. in response to insulin and nutrients, mtorc1, consisting of mtor, raptor (regulatory-associated protein of mtor), and mlst8, is activated and phosphorylates eukaryotic initiation factor 4e-binding protein (4ebp) and p70 s6 kinase to promote protein synthesis and cell size.
  Evidence (PMID 17510057; Cricetulus griseus): In response to insulin and nutrients, mTORC1, consisting of mTOR, raptor (regulatory-associated protein of mTOR), and mLST8, is activated and phosphorylates eukaryotic initiation factor 4E-binding protein (4EBP) and p70 S6 kinase to promote protein synthesis and cell size.
  Evidence (PMID 12747827; Homo sapiens): Phosphorylated on serine and threonine residues in response to insulin, egf and pdgf. Phosphorylation at thr-37, thr-46, ser-65 and thr-70, corresponding to the hyperphosphorylated form, is regulated by mtorc1 and abolishes binding to eif4e.
  Evidence (PMID 23486913; Homo sapiens): These results indicate that arg, leu, and gln act coordinately to stimulate proliferation of ptr cells through activation of the mtor-rps6k-rps6-eif4ebp1 signal transduction pathway. Specifically as part of mtorc1, mtor directly phosphorylates the ribosomal protein s6 kinases (s6k1 and s6k2) and the eukaryotic initiation factor 4e (eif4e)-binding proteins (4e-bp1 and 4e-bp2), both of which control specific steps in the initiation of cap-dependent translation
  Evidence (PMID 20670887; Mus musculus, MEF cell): Specifically as part of mTORC1, mTOR directly phosphorylates the ribosomal protein S6 kinases (S6K1 and S6K2) and the eukaryotic initiation factor 4E (eIF4E)-binding proteins (4E-BP1 and 4E-BP2)phosphorylation of the 4E-BPs leads to their inhibition and release from eIF4E at the 5_ cap of mRNAs
  Evidence (PMID 10942774; Homo sapiens, HEK-293 cell): Mammalian target of rapamycin-dependent phosphorylation of phas-i in four (s/t)p sites detected by phospho-specific antibodies.
  Evidence (PMID 12747827; Homo sapiens, HEK-293 cell): Our data demonstrate that the TOS motif functions as a docking site for the mTOR/raptor complex, which is required for multisite phosphorylation of 4E-BP1, eIF4E release from 4E-BP1, and cell growth.
43. mTORC1 (complex) up-regulates the activity of SGK1 by phosphorylation at Ser422 (AEAFLGFsYAPPTDS).
  Evidence (PMID 18570873; in vitro): Mtor phosphorylated sgk1, but not sgk1-s422a, in vitro. Sgk1 phosphorylated p27 in vitro. These data implicate sgk1 as an mtorc1 (mtor-raptor) substrate. mtor may promote g1 progression in part through sgk1 activation
44. mTORC1 (complex) up-regulates Cell_growth (phenotype) (indirect).
  Evidence (PMID 23863160; Homo sapiens): Cellular energy and nutrient status will dictate whether mTORC1 takes over and drives cell growth or conversely whether AMPK becomes active once again to drive consecutive waves of autophagy thorough ULK1.
45. MEK1/2 (protein family: MAP2K2, MAP2K1) up-regulates the activity of ERK1/2 (protein family) by phosphorylation.
  Evidence (PMID 11730323; Mus musculus): Raf proteins have been shown to phosphorylate and activate MAPKKs (MAP kinase kinases) called MEKs (MAPK or ERK kinases) which in turn phosphorylate and activate MAPKs (MAP kinases) called ERKs
46. MEK1/2 (protein family) up-regulates ERK1/2 (protein family) by phosphorylation.
  Evidence (PMID 11971971; Homo sapiens): Mapk1 is phosphorylated by map2k1/mek1 and map2k2/mek2 on thr-185 and tyr-187 in response to external stimuli like insulin or ngf. Both phosphorylations are required for activity.
47. MEK1/2 (protein family) down-regulates MEK1/2 (protein family) (indirect).
  Evidence (PMID 18481201; Homo sapiens): Pd98059, a specific inhibitor of mek in addition, immunoblot and immunostaining analysis revealed that phosphorylation of erk was increased by treatment with sb203580;whereas pd98059 increased the phosphorylation of p38, which implies a seesaw-like balance between erk and p38 phosphorylation.
48. MEK1/2 (protein family) down-regulates IRS1 by phosphorylation at Ser307 (TRRSRTEsITATSPA).
  Evidence (PMID 11160134; Homo sapiens, muscle): Thus, at least three kinases mediate phosphorylation of ser307, including jnk, serine kinases in the pi 3-kinase cascade that are activated byinsulinor igf-1, and mek1-sensitive kinase cascades during tnf-alfa stimulation.
49. MEK1/2 (protein family) up-regulates the activity of GSK3B by phosphorylation at Tyr216 (RGEPNVSyICSRYYR).
  Evidence (PMID 15020233; Homo sapiens, skin): In vitro kinase assay was carried out using a recombinant human active mek1 and we found that gsk-3beta was phosphorylated on tyr(216) by this kinase in a dose- and time-dependent manner. Further, the pretreatment of fibroblasts with u0126 inhibited serum-induced nuclear translocation of gsk-3beta. These results suggested that mek1/2 induces tyrosine phosphorylation of gsk-3beta and this cellular event might induce nuclear translocation of gsk-3beta.
50. SGK1 (Serine/threonine-protein kinase Sgk1) down-regulates the activity of FOXO3 by phosphorylation at Ser315 (DFRSRTNsNASTVSG), Ser253 (APRRRAVsMDNSNKY), Thr32 (QSRPRSCtWPLQRPE).
  Evidence (PMID 11154281; Homo sapiens): We show here that sgk1, like akt, promotes cell survival and that it does so in part by phosphorylating and inactivating fkhrl1. However, sgk and akt display differences with respect to the efficacy with which they phosphorylate the three regulatory sites on fkhrl1. While both kinases can phosphorylate thr-32, sgk displays a marked preference for ser-315 whereas akt favors ser-253.
  Evidence (PMID 11154281; Homo sapiens): Protein kinase SGK mediates survival signals by phosphorylating the forkhead transcription factor FKHRL1 (FOXO3a) However, SGK and Akt display differences with respect to the efficacy with which they phosphorylate the three regulatory sites on FKHRL1. While both kinases can phosphorylate Thr-32, SGK displays a marked preference for Ser-315 whereas Akt favors Ser-253. These findings suggest that SGK and Akt may coordinately regulate the function of FKHRL1 by phosphorylating this transcription factor at distinct sites. The efficient phosphorylation of these three sites on FKHRL1 by SGK and Akt appears to be critical to the ability of growth factors to suppress FKHRL1-dependent transcription, thereby preventing FKHRL1 from inducing cell cycle arrest and apoptosis.
51. SGK1 up-regulates the activity of SLC2A4 by phosphorylation at Ser274 (LERERPLsLLQLLGS).
  Evidence (PMID 17382906; Xenopus laevis, muscle): We evaluated the putative role of sgk1 in the modulation of glut4. Coexpression of the kinase along with glut4 in xenopus oocytes stimulated glucose transport. The enhanced glut4 activity was paralleled by increased transporter abundance in the plasma membrane. Disruption of the sgk1 phosphorylation site on glut4 ((s274a)glut4) abrogated the stimulating effect of sgk1. In summary, sgk1 promotes glucose transporter membrane abundance via glut4 phosphorylation at ser274.
52. PDPK1 (3-phosphoinositide-dependent protein kinase 1) up-regulates RPS6KB1 by phosphorylation at Thr412 (NQVFLGFtYVAPSVL), Thr252 (HDGTVTHtFCGTIEY).
  Evidence (PMID 9445476; Homo sapiens): A regulatory link between p70s6k and pkb was demonstrated, as pdk1 was found to selectively phosphorylate p70s6k at thr229. More importantly, pdk1 activated p70s6k in vitro and in vivo, whereas the catalytically inactive pdk1 blocked insulin-induced activation of p70s6k. one of the most studied signalling events controlled by ptdins(3,4,5)p3, comprises the activation of a group of agc family protein kinases, including isoforms of protein kinase b (pkb)/akt, p70 ribosomal s6 kinase (s6k), serum- and glucocorticoid-induced protein kinase (sgk) and protein kinase c (pkc), which play crucial roles in regulating physiological processes relevant to metabolism, growth, proliferation and survival. Here, we review recent biochemical, genetic and structural studies on the 3-phosphoinositide-dependent protein kinase-1 (pdk1), which phosphorylates and activates the agc kinase members regulated by pi 3-kinase. We also discuss whether inhibitors of pdk1 might have chemotherapeutic potential in the treatment of cancers in which the pdk1-regulated agc kinases are constitutively activated.
  Evidence (PMID 19864428; Homo sapiens): A regulatory link between p70s6k and pkb was demonstrated, as pdk1 was found to selectively phosphorylate p70s6k at thr229. More importantly, pdk1 activated p70s6k in vitro and in vivo, whereas the catalytically inactive pdk1 blocked insulin-induced activation of p70s6k. One of the most studied events controlled by ptdins(3,4,5)p3, comprises the activation of a of agc family protein kinases, including isoforms of protein kinase b (pkb)/akt, p70 ribosomal s6 kinase (s6k), serum- and glucocorticoid-induced protein kinase (sgk) and protein kinase c (pkc), which play crucial roles in regulating physiological processes relevant to metabolism, growth, proliferation and survival. Here, we review recent biochemical, genetic and structural studies on the 3-phosphoinositide-dependent protein kinase-1 (pdk1), which phosphorylates and activates the agc kinase members regulated by pi 3-kinase. We also discuss whether inhibitors of pdk1 might have chemotherapeutic potential in the treatment of cancers in which the pdk1-regulated agc kinases are constitutively activated. Phosphorylation and activation of p70s6k by pdk1.
  Evidence (PMID 9445476; Homo sapiens): A regulatory link between p70s6k and pkb was demonstrated, as pdk1 was found to selectively phosphorylate p70s6k at thr229. More importantly, pdk1 activated p70s6k in vitro and in vivo, whereas the catalytically inactive pdk1 blocked insulin-induced activation of p70s6k.
53. PDPK1 up-regulates the activity of RAF1 by phosphorylation.
  Evidence (PMID 29575487; Homo sapiens): PDK1, but not PKCs, phosphorylate and activate Raf1 in MAPK pathway when platelets are stimulated with 2MeSADP.
54. PDPK1 up-regulates MEK1/2 (protein family) by phosphorylation.
  Evidence (PMID 15175348; Homo sapiens): The identified pdk1 phosphorylation sites in mek1 and mek2 are ser222 and ser226, respectively, and are known to be essential for full activation.
55. PDPK1 up-regulates the activity of MEK1/2 (protein family) by phosphorylation.
  Evidence (PMID 15175348; Homo sapiens, HEK-293 cell): In vitro kinase assay revealed that the direct targets of pdk1 in the mapk pathway were the upstream mapk kinases mek1 and mek2. The identified pdk1 phosphorylation sites in mek1 and mek2 are ser222 and ser226, respectively, and are known to be essential for full activation
56. PDPK1 up-regulates the activity of RPS6KB1 by phosphorylation at Thr252 (HDGTVTHtFCGTIEY).
  Evidence (PMID 9445476; in vitro): The results presented here are consistent with PDK1 as the in vivo kinase responsible for mediating Thr252 phosphorylation in the catalytic domain of p70s6k.
57. PDPK1 destabilizes PDPK1 by phosphorylation at Ser241 (SKQARANsFVGTAQY).
  Evidence (PMID 12177059; in vitro): PDK1 kinase activity is negatively regulated by binding to 14-3-3 through the PDK1 autophosphorylation site Ser-241. PDK1 binds to 14-3-3 in vivo and in vitro through the residues surrounding the autophosphorylation site Ser-241 and that the association is achieved only when Ser-241 has been phosphorylated
58. PDPK1 up-regulates SGK1 by phosphorylation at Thr256 (EHNSTTStFCGTPEY).
  Evidence (PMID 12387817; Chlorocebus aethiops): Thus, it was suggested that NHERF2 mediates the activation and phosphorylation of SGK1 by PDK1 through its first PDZ domain and PIF motif, as a novel SGK1 activation mechanism.
  Evidence (PMID 10191262; Homo sapiens, HEK-293 cell): This is followed by the ptdins(3,4,5)p3-independent phosphorylation at thr256 that activates sgk, and is catalysed by pdk1
  Evidence (PMID 15209375; Homo sapiens): Here, we review recent biochemical, genetic and structural studies on the 3-phosphoinositide-dependent protein kinase-1 (pdk1), which phosphorylates and activates the agc kinase members regulated by pi 3-kinase. We also discuss whether inhibitors of pdk1 might have chemotherapeutic potential in the treatment of cancers in which the pdk1-regulated agc kinases are constitutively activated.
59. PDPK1 up-regulates the activity of PDPK1 by phosphorylation at Ser241 (SKQARANsFVGTAQY).
  Evidence (PMID 11481331; Homo sapiens): In terms of the modulation of PDK1 activity by reversible phosphorylation, five pS sites have been identified on PDK1 in vivo, but only one of these sites, Ser-241 in the activation loop of PDK1, is essential for activity. It seems likely that PDK1 autophosphorylates itself on this residue.
  Evidence (PMID 10455013; Homo sapiens): Pdk1 is itself phosphorylated in vivo and whether phosphorylation plays a role in regulating its activity/ phosphorylation of ser-241 is essential for the activity of 3-phosphoinositide-dependent protein kinase-1
60. PDPK1 acts, with unknown effect, on PDPK1 by phosphorylation at Ser410 (GLPQRSGsNIEQYIH), Ser25 (VVLCSCPsPSMVRTQ), Ser396 (SSSSSSHsLSASDTG), Ser393 (MQVSSSSsSHSLSAS).
  Evidence (PMID 10455013; Homo sapiens): 3-phosphoinositide-dependent protein kinase-1 (pdk1) expressed in unstimulated 293 cells was phosphorylated at ser-25, ser-241, ser-393, ser-396 and ser-410 and the level of phosphorylation of each site was unaffected by stimulation with insulin-like growth factor-1. Mutation of ser-241 to ala abolished pdk1 activity, whereas mutation of the other phosphorylation sites individually to ala did not affect pdk1 activity
61. PDPK1 up-regulates the activity of SGK1 by phosphorylation at Thr256 (EHNSTTStFCGTPEY), Ser422 (AEAFLGFsYAPPTDS).
  Evidence (PMID 10191262; in vitro): PDK1 activates SGK in vitro by phosphorylating Thr256.
  Evidence (PMID 10191262; in vitro): The activation of SGK by PDK1 in vitro is unaffected by PtdIns(3,4,5)P3, abolished by the mutation of Ser422 to Ala, and greatly potentiated by mutation of Ser422 to Asp
62. PDPK1 up-regulates the activity of AKT (protein family) by phosphorylation at Thr308 (KDGATMKtFCGTPEY).
  Evidence (PMID 15718470; Homo sapiens): Akt/PKB activation requires the phosphorylation of Thr308 in the activation loop by the phosphoinositide-dependent kinase 1 (PDK1) and Ser473 within the carboxyl-terminal hydrophobic motif by an unknown kinase.
  Evidence (PMID 15743829; Homo sapiens): 3-phosphoinositide-dependent kinase 1 (PDK1) phosphorylates the activation loop of a number of protein serine/threonine kinases of the AGC kinase superfamily, including protein kinase B (PKB; also called Akt),
  Evidence (PMID 10226025; Rattus norvegicus, brain): Protein kinase B (PKB) is activated by phosphorylation of Thr308 and of Ser473. Thr308 is phosphorylated by the 3-phosphoinositide-dependent protein kinase-1 (PDK1) but the identity of the kinase that phosphorylates Ser473 (provisionally termed PDK2) is unknown.
  Evidence (PMID 9512493; Homo sapiens, muscle, skeletal muscle, myotube): The activation of PKBbeta and PKBamma by PDK11 was accompanied by the phosphorylation of the residues equivalent to Thr308 in PKBalpha, namely Thr309 (PKBbeta) and Thr305 (PKBgamma)
  Evidence (PMID 12808134; Mus musculus): Akt1 and akt2 are phosphorylated and activated by the protein kinase pdk1 at thr-308 or thr-309, respectively, in the activation t-loop, and further activation occurs through phosphorylation at ser-473 or ser-474, respectively. In this paper, we demonstrate that this is indeed the case, and report the purification and initial characterization of a 3 phosphoinositide-dependent protein kinase, pdk1, which activates pkb by phosphorylating it at thr308. Akt is directly phosphorylated and activated by pdk1. Akt/pkb activation requires the phosphorylation of thr308 in the activation loop by the phosphoinositide-dependent kinase 1 (pdk1).

Genes: AKT1, AKT1S1, AKT2, AKT3, DEPTOR, EIF4E, EIF4EBP1, FOXO3, GRB2, GSK3B, GYS1, HRAS, INS, INSR, IRS1, JUN, MAP2K1, MAP2K2, MAPK1, MAPK3, MLST8, MTOR, PDPK1, PDX1, PIK3CB, PTEN, PTPN1, RAF1, RHEB, RPS6KB1, RPTOR, SGK1, SLC2A2, SLC2A4, SOS1, SREBF1, TSC1, TSC2